Rb-HDAC1 complex
Mammalia, CORUM

Functions: DNA topological change; G1/S transition of mitotic cell cycle; negative regulation of transcription, DNA-templated; protein deacetylation; chromosome organization; nucleus
Cell line: CV-1 cells
Purification: anti bait coimmunoprecipitation
Reference: PMID 9491888

Subunits (2):
- RB1: Retinoblastoma-associated protein
- HDAC1: Histone deacetylase 1
